Curated chemical-gene interactions, Comparative Toxicogenomics Database
Organism: Homo sapiens

Interactions in context:
- the compound metabolite promotes the reaction [VIM protein binds to VIM protein] (PMID 6361548)

Effects on cell and tissue processes:
- the compound metabolite results in increased positive regulation of intermediate filament polymerization, in Skin, Fibroblasts, Cells, Cultured (PMID 6361548)

Compound: Methyl n-Butyl Ketone (MeSH D008742)
